Abscisic Acid Glucose Ester Metabolism (SMP0012033, PW012894)

Organism: Arabidopsis thaliana
Category: Metabolite Pathway / Metabolic

Summary
Abscisic acid glucose ester metabolism is a pathway that begins in the chloroplast and enters the cytosol and endoplasmic reticulum body by which violaxanthin becomes abscisic acid glucose ester, synthesizing abscisic acid in the process. Abscisic acid glucose ester synthesis and reformation back to abscisic acid provides a mechanism for precisely controlling abscisic acid concentration (quickly removing and adding abscisic acid when required). First, neoxanthin synthase catalyzes the opening of the violaxanthin epoxide ring to form neoxanthin. Second, a yet unidentified neoxanthin isomerase is theorized to isomerize neoxanthin to 9'-cis-neoxanthin. Third, 9-cis-epoxycarotenoid dioxygenase (NCED) uses oxygen to cleave 9'-cis-neoxanthin to form xanthoxin and C25-allenic-apo-aldehyde. This enzyme requires Fe2+ as a cofactor. Next, a xanthoxin transporter is theorized to export xanthoxin from the chloroplast into the cytosol to continue abscisic acid biosynthesis, but it has yet to be discovered. Fourth, xanthoxin dehydrogenase, located in the cytosol, catalyzes the conversion of xanthoxin and NAD to abscisic aldehyde, NADH, and a proton with the help of a molybdenum cofactor (MoCo). Fifth, abscisic-aldehyde oxidase converts abscisic aldehyde, water, and oxygen into hydrogen peroxide, hydrogen ion, and abscisic acid. Sixth, abscisic acid glucosyltransferase uses UDP to convert abscisic acid into abscisic acid glucose ester. Abscisic acid glucose ester can then be converted back to abscisic acid via abscisic acid glucose ester beta-glucosidase located in the endoplasmic reticulum body (coloured dark green in the image). Consequently, it is theorized that ABA-GE transporters are required for this enzyme to access its substrates from the cytosol.

Proteins
abscisic acid glucosyltransferase (UGT75B1, Q9LR44); abscisic acid glucose ester beta-glucosidase (BGLU18, Q9SE50); xanthoxin transporter (?, Z0Z000); NCED (NCED9, Q9M9F5); neoxanthin isomerase (?, Z0Z000); xanthoxin dehydrogenase (ABA2, Q9C826); neoxanthin synthase (NSY, Q9LWA6); Abscisic-aldehyde oxidase (AAO3, Q7G9P4)

Metabolites
(S)-Abscisic acid; 9'-cis-neoxanthin; C25-allenic-apo-aldehyde; D-glucopyranose; Hydrogen Ion; Hydrogen peroxide; NAD; NADH; Neoxanthin; Oxygen; Uridine 5'-diphosphate; Uridine diphosphate glucose; Violaxanthin; Water; abscisic acid glucose ester; abscisic aldehyde; xanthoxin

Steps
1. Violaxanthin => Neoxanthin; catalyst: neoxanthin synthase (NSY); EC 5.3.99.9; in Chloroplast
2. Neoxanthin => 9'-cis-neoxanthin; catalyst: neoxanthin isomerase (?); EC 5.2.1.-; in Chloroplast
3. Oxygen + 9'-cis-neoxanthin => xanthoxin + C25-allenic-apo-aldehyde; catalyst: NCED (NCED9); EC 1.13.11.51; in Chloroplast
4. Transport: xanthoxin [Chloroplast] => xanthoxin [Cytosol]; transporter: xanthoxin transporter (?)
5. NAD + xanthoxin => Hydrogen Ion + abscisic aldehyde + NADH; catalyst: xanthoxin dehydrogenase (ABA2); EC 1.1.1.288; in Cytosol
6. Oxygen + abscisic aldehyde + Water => (S)-Abscisic acid + Hydrogen Ion + Hydrogen peroxide; catalyst: Abscisic-aldehyde oxidase (AAO3); EC 1.2.3.14; in Cytosol
7. (S)-Abscisic acid + Uridine diphosphate glucose => abscisic acid glucose ester + Uridine 5'-diphosphate; catalyst: abscisic acid glucosyltransferase (UGT75B1); EC 2.4.1.263; in Cytosol
8. abscisic acid glucose ester + Water => (S)-Abscisic acid + D-glucopyranose + Hydrogen Ion; catalyst: abscisic acid glucose ester beta-glucosidase (BGLU18); EC 3.2.1.175; in Endoplasmic Reticulum Body

Linked pathways
zeaxanthin, antheraxanthin and violaxanthin interconversion via Violaxanthin

References
PMID 15862093, PMID 24273463, PMID 21414645, PMID 19847124, PMID 11029576, PMID 10995464, PMID 22660326, PMID 16412079, PMID 11130712, PMID 27862469, PMID 12172025, PMID 15064376, PMID 11050171, PMID 15574845, PMID 11283335, PMID 11080278